Organism: Desulfuromonadales
Source: RegPrecise 3
Regulator type: Transcription factor
Regulation mode: activator (repressor)
Genomes: Geobacter uraniumreducens Rf4 (3 genes); Geobacter sulfurreducens PCA (5 genes); Geobacter metallireducens GS-15 (5 genes); Desulfuromonas acetoxidans DSM 684 (3 genes); Geobacter sp. FRC-32 (3 genes); Pelobacter carbinolicus str. DSM 2380 (3 genes)
Most common sites: ATACCTGACAATTTTGCTATAGTAT, ATAATTGACTAAAATAGTAAGGTAT, GAAGTTGACAAAAATTGTAGGGTAT, ATAGTTGACAGATTTTGTAAGGTAT, ATAGTTGACAGTTATGCTCAGGAAT, ATAATTGACTGAAATAGTAAGGTAT

Regulated gene orthologs, most conserved first:
- cysE (Serine acetyltransferase (EC 2.3.1.30)): 6 of 6 genomes (Gura_1495, GSU2572, Gmet_0870, Dace_1031, Geob_1982, Pcar_1862)
- iscR (Iron-sulfur cluster regulator IscR): 6 of 6 genomes (Gura_1494, GSU2571, Gmet_0871, Dace_1030, Geob_1981, Pcar_1861)
- iscS (Cysteine desulfurase (EC 2.8.1.7), IscS subfamily): 6 of 6 genomes (Gura_1493, GSU2011, Gmet_0992, Dace_1029, Geob_1980, Pcar_1860)
- iscU (Iron-sulfur cluster assembly scaffold protein IscU): 2 of 6 genomes (GSU2012, Gmet_0991)

Regulog: IscR - Desulfuromonadales
Biological process: Iron-sulfur cluster biogenesis
Effector: Iron-sulfur cluster redox state
Regulator family: Rrf2
